# PRKACB
Organism: Homo sapiens
Modification: phosphorylation
Protein name: cAMP-dependent protein kinase catalytic subunit beta

Substrates and sites (the sources may list a subunit or partner of the modifying enzyme):
BAD: Ser75 [SIGNOR; PMID 10949026]; Ser99 [SIGNOR; PMID 10949026]; Ser118 [SIGNOR; PMID 10949026]
GPKOW: Ser27 [SIGNOR; PMID 21880142]; Thr316 [SIGNOR; PMID 21880142]
MYBPC3: Ser275 [SIGNOR; PMID 20151718]; Ser284 [SIGNOR; PMID 20151718]; Ser304 [SIGNOR; PMID 20151718]; Ser311 [SIGNOR; PMID 20151718]
MYLK: Ser815 [KEA; PMID 7711037]
NGFR: Ser303 [HPRD, KEA, PhosphoSite, SIGNOR, phosphoELM; PMID 12682012]
SRSF2: Ser121 [PhosphoSite]; Ser128 [PhosphoSite]; Ser130 [PhosphoSite]; Ser171 [PhosphoSite]
TENT2: Ser116 [SIGNOR; PMID 31057087]